lipid IVA (H. pylori) (cpd46818) in ModelSEED biochemistry

formula C80H150N2O23P2, charge -4, mass 1570.012; SMILES CCCCCCCCCCCCCCC[C@@H](O)CC(=O)N[C@H]1[C@@H](OP(=O)([O-])[O-])O[C@H](CO[C@@H]2O[C@H](CO)[C@@H](OP(=O)([O-])[O-])[C@H](OC(=O)C[C@H](O)CCCCCCCCCCCCCCC)[C@H]2NC(=O)C[C@H](O)CCCCCCCCCCCCC)[C@@H](O)[C@@H]1OC(=O)C[C@H](O)CCCCCCCCCCCCC; InChIKey CEQXPKFEIWUCPU-KWVPDRRSSA-J

MetaCyc CPD2DNV-3

Formed in:
- ATP + lipid A disaccharide (H. pylori) <=> ADP + H+ + lipid IVA (H. pylori) (rxn59084)
Consumed in:
- CMP-KDO + lipid IVA (H. pylori) => CMP + H+ + alpha-Kdo-(2->6)-lipid IVA (H. pylori) (rxn60449)